Soluble sugar, cellulose, and lignin contents
Comprehensive Time-Course Transcriptome Reveals the Crucial Biological Pathways Involved in the Seasonal Branch Growth in Siberian Elm (Ulmus pumila). Luo-Yan Zhang, et al. Int J Mol Sci. 2023 Oct;24(19). PMC10573607, F4

(A) Soluble sugar, cellulose, and lignin contents. Blue bars (right Y-axis) indicate soluble sugar content, while red/green lines (left Y-axis) indicate cellulose/lignin contents. (B) Identification of major players within cellulose and xylan biosynthetic pathways for secondary wall. Metabolites in each step of the biosynthetic pathway are shown in the box, and all related genes are shown to the side. Color gradient according to the expression levels (FPKM) was visualized. (C) Identification of major players within monolignol biosynthetic pathways for secondary wall.

Candidate Homo sapiens genes, from OCR of the figure and alias matching: JUN, CAD, COMT, IRX1
